MNXR157064: Exchange of ProGluLys

Reaction: Prolyl-Glutamatsyl-Lysine [side 1] = Prolyl-Glutamatsyl-Lysine [side 2]
Mass and charge balanced. Transport between compartments.

The same reaction in each source database:
- BiGG EX_proglulys_e (Exchange of ProGluLys): Prolyl-Glutamatsyl-Lysine [model boundary] = Prolyl-Glutamatsyl-Lysine [extracellular]
